Left side:
- (E)-ferulate [trans-ferulate]: CHEBI:29749; formula C10H9O4, charge -1; SMILES COc1cc(/C=C/C(=O)[O-])ccc1O
- H2O [water]: CHEBI:15377; formula H2O, charge 0; SMILES O
Right side:
- 3-hydroxy-3-(4-hydroxy-3-methoxyphenyl)propanoate: CHEBI:229973; formula C10H11O5, charge -1; SMILES COc1cc(C(O)CC(=O)[O-])ccc1O
Reaction SMILES (left to right): COC1=C(O)C=CC(/C=C/C(=O)[O-])=C1.[H]O[H]>>COC1=C(O)C=CC(C(O)CC(=O)[O-])=C1
Status: approved, chemically balanced.

Enzymes curated in Swiss-Prot (2 proteins, 2 organisms):
- Glechoma hederacea (Ground-ivy): VAN, Vanillin synthase, chloroplastic (A0A068CNX1; physiological direction left-to-right; experimental; PMID:24941968)
- Vanilla planifolia (Vanilla): VAN, Vanillin synthase, chloroplastic (A0A0F7G352; physiological direction left-to-right; experimental; PMID:24941968, PMID:29186560)

Literature: PMID:24941968, PMID:28357540

These participants make up RHEA:79427: (E)-ferulate + H2O = 3-hydroxy-3-(4-hydroxy-3-methoxyphenyl)propanoate
Comment: RHEA:79427 part of RHEA:76491
